clavulanic acid biosynthetic gene cluster from Streptomyces clavuligerus ATCC 27064 (MIBiG BGC0000845)

Organism: Streptomyces clavuligerus ATCC 27064 (NCBI taxon 1901)
Biosynthetic class: other, non-nrp beta-lactam
Locus: DS570624.1, positions 177438-210968. Evidence linking the locus to the compound: Enzymatic assays; Heterologous expression
Annotation: completeness complete, quality questionable.

Compounds
- clavulanic acid: C8H9NO5, 199.0481 Da; SMILES C1[C@@H]2N(C1=O)[C@H](/C(=C/CO)/O2)C(=O)O; bioactivity: antibacterial, inhibitor; database ids pubchem:5280980

Genes, in cluster order
- SSCG_00149 (EDY47120.1): hypothetical protein
- ceaS2 (SSCG_00150, EDY47122.1): carboxyethylarginine synthetase. role: scaffold biosynthesis (shown by knock-out); domains TPP_enzyme_N, TPP_enzyme_C
- bls2 (SSCG_00151, EDY47123.1): beta-lactam synthetase. role: scaffold biosynthesis (shown by knock-out); domains GATase_7, BLS, Asn_synthase
- pah2 (SSCG_00152, EDY47124.1): proclavaminate amidinohydrolase. role: scaffold biosynthesis (shown by knock-out)
- cas2 (SSCG_00153, EDY47125.1): clavaminate synthase. role: scaffold biosynthesis (shown by knock-out); domains CAS, TauD
- oat2 (SSCG_00154, EDY47126.1): glutamate N-acetyltransferase 2. role: precursor biosynthesis (shown by knock-out)
- oppA1 (SSCG_00155, EDY47127.1): oligopeptide-binding lipoprotein. role: transport (shown by knock-out)
- claR (SSCG_00156, EDY47128.1): transcription activator. role: regulation (shown by knock-out)
- cad (SSCG_00157, EDY47129.1): clavaldehyde dehydrogenase. role: scaffold biosynthesis (shown by knock-out); domain order PKS_KR
- cyp (SSCG_00158, EDY47130.1): cytochrome P450-SU2. predicted role: biosynthetic, additional; domains p450
- fd (SSCG_00159, EDY47131.1): ferredoxin. predicted role: other
- SSCG_00160 (EDY47132.1): beta-lactamase
- SSCG_00161 (EDY47133.1): efflux protein. role: transport (shown by knock-out)
- SSCG_00162 (EDY47134.1): acetyltransferase. role: scaffold biosynthesis (shown by knock-out)
- oppA2 (SSCG_00163, EDY47135.1): oligopeptide-binding lipoprotein. role: transport (shown by knock-out)
- SSCG_00164 (EDY47136.1): conserved hypothetical protein
- gcaS (SSCG_00165, EDY47137.1): glycylclavaminate synthase. role: scaffold biosynthesis (shown by knock-out)
- SSCG_00166 (EDY47138.1): penicillin-binding protein PBP. role: resistance/immunity (shown by other in vivo study)
- SSCG_00167 (EDY47139.1): penicillin-binding protein. role: resistance/immunity (shown by knock-out)
- SSCG_00168 (EDY47140.1): cytochrome P450 hydroxylase. predicted role: biosynthetic, additional; domains p450
- SSCG_00169 (EDY47141.1): RNA polymerase sigma factor SigL. role: regulation (shown by knock-out)
- SSCG_00170 (EDY47142.1): histidine kinase. role: regulation (shown by knock-out)
- SSCG_00171 (EDY47143.1): two-component system response regulator. role: regulation (shown by knock-out)
- SSCG_00172 (EDY47144.1): transcriptional regulator. predicted role: regulatory

References: PMID 8088547, PMID 9515708, PMID 10223939, PMID 10681345, PMID 11319114, PMID 11882698, PMID 14693539, PMID 14742203, PMID 14982786, PMID 15342599, PMID 15793135, PMID 18388457, PMID 19011915, PMID 19941870, PMID 20711575, PMID 23104404